Olfr58 (MGI:MGI:1333790)
GO-CAM causal activity model. Organism: Mus musculus.

Annotated activities:
- Or7e165 acts causally upstream of or within sensory perception of smell [sequence alignment: PMID 14611657]
- Or7e165 acts causally upstream of or within G protein-coupled receptor signaling pathway [sequence alignment: PMID 14611657]
- Or7e165 has olfactory receptor activity [sequence alignment: PMID 14611657]
Other statements:
- Or7e165 (located in membrane) [sequence alignment: PMID 14611657]